Pathway: L-histidine biosynthesis
Organism: Staphylococcus epidermidis (strain ATCC 35984 / DSM 28319 / BCRC 17069 / CCUG 31568 / BM 3577 / RP62A)

Class: Amino-acid biosynthesis

Sub-pathway: L-histidine from 5-phospho-alpha-D-ribose 1-diphosphate
Step 1 of 9: ATP phosphoribosyltransferase, gene hisG (SERP2306), UniProt Q5HKN7, EC 2.4.2.17
  1-(5-phospho-beta-D-ribosyl)-ATP + diphosphate = 5-phospho-alpha-D-ribose 1-diphosphate + ATP [RHEA:18473]
  Location: Cytoplasm
  Evidence for the pathway: by sequence model
Step 1 of 9: ATP phosphoribosyltransferase regulatory subunit, gene hisZ (SERP2307), UniProt Q5HKN6
  Location: Cytoplasm
  Function: Required for the first step of histidine biosynthesis. May allow the feedback regulation of ATP phosphoribosyltransferase activity by histidine (By similarity).
Step 2 of 9: Histidine biosynthesis bifunctional protein HisIE, gene hisI (SERP2300), UniProt Q5HKP3, EC 3.5.4.19, 3.6.1.31
  1-(5-phospho-beta-D-ribosyl)-ATP + H2O = 1-(5-phospho-beta-D-ribosyl)-5'-AMP + diphosphate + H(+) [RHEA:22828]
  1-(5-phospho-beta-D-ribosyl)-5'-AMP + H2O = 1-(5-phospho-beta-D-ribosyl)-5-[(5-phospho-beta-D-ribosylamino)methylideneamino]imidazole-4-carboxamide [RHEA:20049]
  Location: Cytoplasm
  Evidence for the pathway: by sequence model
Step 3 of 9: Histidine biosynthesis bifunctional protein HisIE, gene hisI (SERP2300), UniProt Q5HKP3, EC 3.5.4.19, 3.6.1.31
  1-(5-phospho-beta-D-ribosyl)-ATP + H2O = 1-(5-phospho-beta-D-ribosyl)-5'-AMP + diphosphate + H(+) [RHEA:22828]
  1-(5-phospho-beta-D-ribosyl)-5'-AMP + H2O = 1-(5-phospho-beta-D-ribosyl)-5-[(5-phospho-beta-D-ribosylamino)methylideneamino]imidazole-4-carboxamide [RHEA:20049]
  Location: Cytoplasm
  Evidence for the pathway: by sequence model
Step 4 of 9: 1-(5-phosphoribosyl)-5-[(5-phosphoribosylamino)methylideneamino] imidazole-4-carboxamide isomerase, gene hisA (SERP2302), UniProt Q5HKP1, EC 5.3.1.16
  1-(5-phospho-beta-D-ribosyl)-5-[(5-phospho-beta-D-ribosylamino)methylideneamino]imidazole-4-carboxamide = 5-[(5-phospho-1-deoxy-D-ribulos-1-ylimino)methylamino]-1-(5-phospho-beta-D-ribosyl)imidazole-4-carboxamide [RHEA:15469]
  Location: Cytoplasm
  Evidence for the pathway: by sequence model
Step 5 of 9: Imidazole glycerol phosphate synthase subunit HisF, gene hisF (SERP2301), UniProt Q5HKP2, EC 4.3.2.10
  5-[(5-phospho-1-deoxy-D-ribulos-1-ylimino)methylamino]-1-(5-phospho-beta-D-ribosyl)imidazole-4-carboxamide + L-glutamine = D-erythro-1-(imidazol-4-yl)glycerol 3-phosphate + 5-amino-1-(5-phospho-beta-D-ribosyl)imidazole-4-carboxamide + L-glutamate + H(+) [RHEA:24793]
  Location: Cytoplasm
  Function: IGPS catalyzes the conversion of PRFAR and glutamine to IGP, AICAR and glutamate. The HisF subunit catalyzes the cyclization activity that produces IGP and AICAR from PRFAR using the ammonia provided by the HisH subunit.
  Evidence for the pathway: by sequence model
Step 5 of 9: Imidazole glycerol phosphate synthase subunit HisH, gene hisH (SERP2303), UniProt Q5HKP0, EC 4.3.2.10, 3.5.1.2
  5-[(5-phospho-1-deoxy-D-ribulos-1-ylimino)methylamino]-1-(5-phospho-beta-D-ribosyl)imidazole-4-carboxamide + L-glutamine = D-erythro-1-(imidazol-4-yl)glycerol 3-phosphate + 5-amino-1-(5-phospho-beta-D-ribosyl)imidazole-4-carboxamide + L-glutamate + H(+) [RHEA:24793]
  L-glutamine + H2O = L-glutamate + NH4(+) [RHEA:15889]
  Location: Cytoplasm
  Evidence for the pathway: by sequence model
Step 6 of 9: Imidazoleglycerol-phosphate dehydratase, gene hisB (SERP2304), UniProt Q5HKN9, EC 4.2.1.19
  D-erythro-1-(imidazol-4-yl)glycerol 3-phosphate = 3-(imidazol-4-yl)-2-oxopropyl phosphate + H2O [RHEA:11040]
  Location: Cytoplasm
  Evidence for the pathway: by sequence model
Step 7 of 9: Histidinol-phosphate aminotransferase, gene hisC (SERP0387), UniProt Q5HR08, EC 2.6.1.9
  L-histidinol phosphate + 2-oxoglutarate = 3-(imidazol-4-yl)-2-oxopropyl phosphate + L-glutamate [RHEA:23744]
  Cofactors: pyridoxal 5'-phosphate
  Evidence for the pathway: by sequence model
Step 9 of 9: Histidinol dehydrogenase, gene hisD (SERP2305), UniProt Q5HKN8, EC 1.1.1.23
  L-histidinol + 2 NAD(+) + H2O = L-histidine + 2 NADH + 3 H(+) [RHEA:20641]
  Cofactors: Zn(2+)
  Evidence for the pathway: by sequence model
